MNXR135131: 1,4-alpha-D-Glucan:1,4-alpha-D-glucan 6-alpha-D-(1,4-alpha-D-glucano)-transferase

Reaction: Starch = Amylose
Not balanced or not checked.
Compounds:
- Starch (MNXM725905; seedM:cpd11657)
- Amylose (MNXM727744; seedM:cpd11735), C6H10O5*2, charge 0, SMILES [*]O[C@H]1O[C@H](CO)[C@@H]([*])[C@H](O)[C@H]1O
EC numbers: 2.4.1.18 (1,4-alpha-glucan branching enzyme)

The same reaction in each source database:
- ModelSEED rxn06095 (1,4-alpha-D-Glucan:1,4-alpha-D-glucan 6-alpha-D-(1,4-alpha-D-glucano)-transferase; 1,4-alpha-D-Glucan:1,4-alpha-D-glucan; 6-alpha-D-(1,4-alpha-D-glucano)-transferase; R02110): Amylose = Starch
